SynGO synapse annotation of Sumo2
Organism: Mus musculus
Type: Gene Ontology causal activity model
Rationale: "All SUMO proteins are expressed in an immature pro-form, in which they carry a C-terminal stretch of variable length (2-11 amino acids) after an invariant Gly-Gly motif that marks the C terminus of the mature protein. Removal of this C-terminal extension by SUMO-specific proteases is a prerequisite for the conjugation of SUMO to targets. The mature forms of SUMO2 and SUMO3 are 97% identical, but share only 50% sequence identity with SUMO1. SUMO1 and SUMO2/3 serve distinct functions, as they are conjugated to different target proteins in vivo." PMID:18000527 Thus antibodies tend to recognise both proteins and often SUMO2/3 is used to ambiguously refer to these proteins. Figure 1, 3, 4, S3, S4: SIM super-resolution microscopy of hippocampal neurons showed various antibodies that all recognised SUMO2/3 were partially colocalized with synaptophysin (SYP) and PSD95 (DLG4). It is likely that both SUMO2 and SUMO3 are omnipresent and this study detected both (and not only either) of these proteins with the "pan" antibodies. Further evidence for presence of both proteins at the synapse; - SUMO2 was shown to conjugate to postsynaptic gephyrin/GPHN (PMID:27819299) - SUMO2 knockout impaired the maintenance of hippocampal LTP (PMID:32910521) - SUMO2 was shown to localize to PSD fractions (PMID:14532281) - SUMO3 was shown to conjugate presynaptic protein mGluR7/GRM7 (PMID:26631532) - SUMO1&3 were shown to conjugate to α-Synuclein (PMID:25607946) - SUMO1&2&3 were shown to conjugate to CASK (PMID:18606847) - SUMO1&2&3 were all detected in mass-spec of cortical synaptosomes with a unique peptide (PMID:32439598) Authors reiterate that most SUMO2/3 is non-synaptic; "We imaged endogenous SUMO2/3 using a custom-made antibody against the protein (Matsuzaki et al., 2015) along with two neuronal markers, NeuN and Map2. Similarly to what has been found in other types of cells (Gareau and Lima, 2010), SUMO2/3 localizes mainly in the nucleus (Supplementary Figure S1A).". Experimental description: M&M: "Primary Cultures - Hippocampal neurons were prepared from two-day-old CD1 mice as described (Restelli et al., 2010)." antibody: SUMO2/3 (4 μg/mL Abcam, #196278. Immunogen: recombinant full length protein corresponding to Human Sumo 2 amino acids 2-95) SUMO2/3 (4 μg/mL Cell Signaling, #18H8. Immunogen: synthetic peptide from the amino terminus of human SUMO2/3 with epitope centered at aminoacid 7) PSD95 (4 μg/mL NeuroMab clone K28/43) synaptophysin (4 μg/mL Sigma, #S5768) Ubc9 (2 μg/mL Abcam, ab21193) Ubc9 (4 μg/mL Abcam, ab33044) SUMO Antibody Production: "Custom SUMO 1 and SUMO2 antibody were made as previously described (Matsuzaki et al., 2015). Briefly, a peptide corresponding to SUMO1 N-terminal residues C-terminus residues 73-97 (IADNHTPKELGMEEEDVIEVYQEQT) and a peptide corresponding to SUMO2 N-terminal residues 3-24 (EEKPKEGVKTENDHINLKVAGQ) were chemically synthesized and used for polyclonal antibody generation in rabbits. The antigen used to raise the SUMO2 polyclonal antibody differs from SUMO3 by only 2 amino acids and likely recognizes SUMO3 as well."

Annotated activities:
1. activity of Sumo2 [cell-based assay, immunodetection assay, super-resolution microscopy: PMID 31749687]
   occurs in: postsynaptic cytosol (part of glutamatergic synapse (part of hippocampal formation)) [PMID 31749687]

Gene products: Sumo2